MET transport in Acinetobacter baumannii AYE
Subsystem of iCN718, a genome-scale metabolic model of Acinetobacter baumannii AYE. It holds 2 reactions and 6 genes.

- H+ [extracellular space] + L-Methionine [extracellular space] → H+ [cytosol] + L-Methionine [cytosol]. L methionine reversible transport via proton symport, no gene assigned.
- ATP C10H12N5O13P3 [cytosol] + H2O [cytosol] + L-Methionine [extracellular space] → ADP C10H12N5O10P2 [cytosol] + H+ [cytosol] + L-Methionine [cytosol] + Phosphate [cytosol]. L-methionine transport via ABC system, encoded by (ABAYE_RS07245 or ABAYE_RS11015 or ABAYE_RS11010 or ABAYE_RS13205) and (ABAYE_RS11025 or ABAYE_RS07235).